MIR1185-1 (Homo sapiens): relations recorded in Comparative Toxicogenomics Database

MIR1185-1 is affected by methylisothiazolinone [PMID 31629900]; toluene [PMID 28245982].